10-(fluoroethoxyphosphinyl)-N-(biotinamidopentyl)decanamide
Bos taurus, Comparative Toxicogenomics Database, MeSH C403065

10-(fluoroethoxyphosphinyl)-N-(biotinamidopentyl)decanamide binds to protein:
- ACTA1, CTRB2 (PMID 19539807)
